# luxS regulon

Organism: Streptococcus pyogenes str. Manfredo
Source: Abasy Atlas

Targets (2):
- SpyM51247, streptolysin S precursor
- SpyM51698

Regulator gene: SpyM50442
